# (Gal)2 (GalNAc)3 (Neu5Gc)1 (Ser/Thr)1
KEGG glycan G04854

[Properties]
* Mass: 1241.1 (Ser/Thr)
* Composition: (Gal)2 (GalNAc)3 (Neu5Gc)1 (Ser/Thr)1

[Reactions]
* CMP-N-acetylneuraminate + G04854 <=> CMP + G04461 (R06273, EC 2.4.3.3)

[Cross-references]
* CCSD
* GlyTouCan: G60328XZ
* JCGGDB: JCGG-STR001057
